Selenocysteinyl-tRNA(Sec) biosynthesis in Caulobacter sp. (strain K31)

Class: Aminoacyl-tRNA biosynthesis

Sub-pathway: L-seryl-tRNA(Sec) from L-serine and tRNA(Sec)
Step 1 of 1: Serine--tRNA ligase, gene serS (Caul_3115), UniProt B0T1Q3, EC 6.1.1.11
  tRNA(Ser) + L-serine + ATP = L-seryl-tRNA(Ser) + AMP + diphosphate + H(+) [RHEA:12292]
  tRNA(Sec) + L-serine + ATP = L-seryl-tRNA(Sec) + AMP + diphosphate + H(+) [RHEA:42580]
  Location: Cytoplasm
  Function: Catalyzes the attachment of serine to tRNA(Ser). Is also able to aminoacylate tRNA(Sec) with serine, to form the misacylated tRNA L-seryl-tRNA(Sec), which will be further converted into selenocysteinyl-tRNA(Sec).
  Evidence for the pathway: by sequence model
